Organism: Aliivibrio fischeri (strain MJ11) (Vibrio fischeri)

Sub-pathway: malonyl-CoA from acetyl-CoA
Step 1 of 1: Acetyl-coenzyme A carboxylase carboxyl transferase subunit alpha, gene accA (VFMJ11_2080), UniProt B5F9W0, EC 2.1.3.15
  N(6)-carboxybiotinyl-L-lysyl-[protein] + acetyl-CoA = N(6)-biotinyl-L-lysyl-[protein] + malonyl-CoA [RHEA:54728]
  Location: Cytoplasm
  Evidence for the pathway: by sequence model
Step 1 of 1: Acetyl-coenzyme A carboxylase carboxyl transferase subunit beta, gene accD (VFMJ11_1820), UniProt B5FFN5, EC 2.1.3.15
  N(6)-carboxybiotinyl-L-lysyl-[protein] + acetyl-CoA = N(6)-biotinyl-L-lysyl-[protein] + malonyl-CoA [RHEA:54728]
  Cofactors: Zn(2+)
  Location: Cytoplasm
  Evidence for the pathway: by sequence model

Pathway: malonyl-CoA biosynthesis (lipid metabolism) in Aliivibrio fischeri (strain MJ11) (Vibrio fischeri).
